Type: peptide

Targets:
1. PAC1 receptor [ADCYAP1R1] (antagonist, selective; human; PMID 9437714)
2. PAC1 receptor [Adcyap1r1] (antagonist; pIC50 4.5; rat; PMID 9437716)
3. VPAC1 receptor [VIPR1] (antagonist, selective; pIC50 7.1; human; PMID 16930633)
4. VPAC1 receptor [VIPR1] (antagonist, selective; pIC50 8.7; human; PMID 9437716, 10570056)
5. VPAC1 receptor [VIPR1] (antagonist, selective; pIC50 8.7; human; PMID 10570056)
6. VPAC1 receptor [VIPR1] (antagonist, selective; pIC50 8.0; human; PMID 16930633)
7. VPAC1 receptor [Vipr1] (antagonist; pIC50 8.0; rat; PMID 9437716)
8. VPAC2 receptor [VIPR2] (antagonist; pIC50 5.7; human; PMID 10570056)
9. VPAC2 receptor [Vipr2] (antagonist; pIC50 5.7; rat; PMID 9437716)
10. VPAC2 receptor [VIPR2] (antagonist; pIC50 5.5; human; PMID 9437716)

Ligand: PG 97-269